USA300HOU_2368 regulon
Staphylococcus aureus subsp. aureus USA300_TCH1516, Abasy Atlas

Targets (19):
- Sauraur_010100001733, hypothetical bacteriophage protein
- USA300HOU_0234, [formate-C-acetyltransferase]-activating enzyme
- USA300HOU_0622, staphylococcal accessory regulator A
- USA300HOU_0233, formate acetyltransferase
- Sauraur_010100006736, formate C-acetyltransferase
- lrgB (USA300HOU_0274), antiholin-like protein LrgB
- lrgA (USA300HOU_0273), murein hydrolase regulator LrgA
- USA300HOU_0709, MarR family transcriptional regulator
- Sauraur_010100004132, alpha-hemolysin
- Sauraur_010100011252, truncated beta-hemplysin
- USA300HOU_nc0020
- Sauraur_010100012414, murein hydrolase regulator LrgA
- USA300HOU_1099, alpha-hemolysin
- USA300HOU_0835, osmotically inducible protein OsmC
- Sauraur_010100012419, murein hydrolase regulator LrgB
- Sauraur_010100007073, osmotically inducible protein OsmC
- Sauraur_010100006741, [formate-C-acetyltransferase]-activating enzyme
- Sauraur_010100008800, possible MarR family transcriptional regulator
- USA300HOU_1434, hypothetical protein
